Possible Homo sapiens genes, matched automatically to the figure's text: MAPK7, CMM, RPS2

Caption: Host genes of the plant-pathogen interaction pathway activated by Cmm. (A) Heat map visualizing the stimulated expression pattern of genes involved in the plant-pathogen interaction pathway of Clusters II and III. (B) Graphical presentation of the expression fold change (Cmm/control) of genes controlling plant defense-immunity pathways at 6 and 12 dpi. HR: hypersensitive response; PCD: programmed cell death.
Paper: Clavibacter michiganensis Downregulates Photosynthesis and Modifies Monolignols Metabolism Revealing a Crosstalk with Tomato Immune Responses. Dikran Tsitsekian, et al. Int J Mol Sci. 2021 Aug;22(16):8442. PMC8395114, F6
Pathway figure: Clavibacter michiganensis Downregulates Photosynthesis and Modifies Monolignols Metabolism Revealing a Crosstalk with Tomato Immune Responses
